CNGB3 (Homo sapiens): relations recorded in HumanCyc
The pairs below are inferred automatically from reactions and complexes. Any citations are for those, not for the pair itself.

CNGB3 controls transport of the chemical Cys-Gln-Asn; ammonium; cadmium(2+); calcium(2+); chromium(3+); cobalt(2+); copper(2+); hydron; iron(2+); iron(3+); lithium(1+); magnesium(2+); manganese(2+); mercury(2+); nickel(2+); potassium(1+); silver(0); sodium(1+); trimethylsulfonium; zinc(2+).